# Gi Serotonergic Smooth Muscle Relaxation (SMP0126986)

Organism: Homo sapiens
Category: Metabolite Pathway / Physiological

## Proteins
Myosin light chain kinase, smooth muscle (MYLK, Q15746); Adenylate cyclase type 5 (ADCY5, O95622); Guanine nucleotide-binding protein G(i) subunit alpha-1 (GNAI1, P63096); Guanine nucleotide-binding protein G(I)/G(S)/G(T) subunit beta-1 (GNB1, P62873); Myosin light chain 3 (MYL3, P08590); Voltage-dependent L-type calcium channel subunit beta-1 (CACNB1, Q02641); Voltage-dependent L-type calcium channel subunit alpha-1C (CACNA1C, Q13936); Intermediate conductance calcium-activated potassium channel protein 4 (KCNN4, O15554); 5-hydroxytryptamine receptor 1A (HTR1A, P08908); Voltage-dependent calcium channel subunit alpha-2/delta-1 (CACNA2D1, P54289); Calmodulin; Kinase

## Genes in the diagram
PRKAR1A, PRKAR2A, GNG2, PPP1CB, CALM1

## Compounds and other labels in the diagram
Activation; Calcium; Guanosine diphosphate; Guanosine triphosphate adenosine; Inhibition; Magnesium; Manganese; Phosphate; Potassium; Protein; Pyrophosphate; Serotonin; Triphosphate

## Summary
Although numerous GPCRs have the ability to couple to more than one heterotrimeric G protein, a given GPCR is typically classified based on the G protein subfamily (e.g., Gs, Gi/o, or Gq/11) it preferentially activates. Activation of the 5-HT1A receptor typically leads to Gi protein-mediated signaling, which is commonly associated with smooth muscle relaxation rather than contraction. When serotonin (5-HT) or other ligands bind to the 5-HT1A receptor, it triggers a cascade of intracellular events through Gi protein activation. The Gi protein inhibits the activity of adenylate cyclase, which reduces the production of cyclic adenosine monophosphate (cAMP). Reduced cAMP levels can lead to the deactivation of protein kinase A (PKA) and the inhibition of various downstream signaling pathways. In the context of smooth muscle, this reduction in cAMP levels generally leads to smooth muscle relaxation. The physiological effects of serotonin can vary depending on the specific receptors involved, the tissues in question, and the overall context of the signaling pathways. Different serotonin receptors can have opposing effects on smooth muscle, leading to either contraction or relaxation, depending on the receptor subtype and downstream signaling pathways involved. Serotonin increases the motility of the GI tract muscles, induces muscle constriction in the lungs and uterus, influences vessel muscles in both directions (constriction/relaxation), takes part in platelet aggregation, excites nociceptive pain neurons, and influences CNS neurons. Serotonin also plays a role in the symptoms of GI inflammation, acting through different mechanisms to exert pro- or anti-inflammatory activity. Summarily, Gi inhibits adenylate cyclase 5 which results in the reduced conversion of ATP to cAMP and reduced activation of Protein Kinase A (PKA). Lower PKA activity leads to decreased phosphorylation of certain proteins, including myosin light chain (MLC), in smooth muscle cells. Reduced MLC phosphorylation promotes the activation of myosin light chain kinase (MLCK). Activated PKA can phosphorylate calcium activated potassium channels causing potassium efflux and promoting hyperpolarization. Low potassium levels, and the resulting hyperpolarization, can affect the activity of voltage-gated calcium channels. These channels are involved in calcium influx, which can, in turn, influence cAMP levels and PKA activity. Calcium ions can activate adenylate cyclase, leading to increased cAMP production and PKA activation.

## References
PMID 29126136, PMID 35268781, PMID 3417683, PMID 3357795, PMID 2789520, PMID 10198165, PMID 8575746, PMID 9160829, PMID 6385987, PMID 7925473, PMID 12508121, PMID 2843813